Organism: Bos taurus
Type: enzyme
General function: Involved in G-protein coupled receptor activity

Associated metabolites
Sucrose

Protein: Latrophilin-3 (gene LPHN3, UniProt O97827, BMDBP02014)